# Anthrax
KEGG disease H00328
Category: Bacterial infectious disease

Anthrax is a zoonotic infectious disease caused by Bacillus anthracis, a Gram-positive, spore-forming bacterium belonging to the Bacillus cereus group of pathogenic Bacillus, which also includes a food poisoning bacterium Bacillus cereus and an insect pathogen Bacillus thuringiensis. Human infections can occur from infected animals or animal products through three main routes: skin (cutaneous), lung (inhalation) and mouth (gastrointestinal). The disease is rare, but the potential threat of anthrax spores in bioterrorism is widely recognized.

## Pathogens
- Bacillus anthracis
- Bacillus cereus

## Drugs
- Tetracycline hydrochloride
- Doxycycline
- Doxycycline hyclate
- Doxycycline calcium
- Minocycline hydrochloride
- Demeclocycline hydrochloride
- Penicillin G potassium
- Penicillin G procaine
- Penicillin G sodium
- Ciprofloxacin
- Ciprofloxacin hydrochloride
- Levofloxacin
- Raxibacumab
- Obiltoxaximab

## Classification
- Human diseases in ICD-11 classification > 01 Certain infectious or parasitic diseases > Certain zoonotic bacterial diseases > 1B97  Anthrax
- Genome-based classification of infectious diseases > Bacterial infections > Infections caused by Gram-positive bacteria
- Infectious diseases by law in Japan [br08406.html]
- Specified pathogens by law in Japan [br08416.html]

## Cross-references
- ICD-11: 1B97
- MeSH: D000881
- MedlinePlus: 001325

## References
- Sweeney DA et al. Anthrax infection. Am J Respir Crit Care Med 184:1333-41 (2011) doi:10.1164/rccm.201102-0209CI
- Aquino LL and Wu JJ. Cutaneous manifestations of category A bioweapons. J Am Acad Dermatol 65:1213.e1-1213.e15 (2011) doi:10.1016/j.jaad.2010.08.040
